Organism: Homo sapiens

Steps (the source gives no order):

(1) Excision of 8-oxoguanine by OGG1 glycosylase
Inputs: OGG1:(8oxoG:Cyt)-dsDNA
Outputs: OGG1:AP-dsDNA + OGUA
Takes place in: nucleoplasm
Catalysed by: OGG1:(8oxoG:Cyt)-dsDNA, oxidized purine nucleobase lesion DNA N-glycosylase activity (active unit: OGG1) (EC 3.2.2.23)
OGG1 acts as an N-glycosylase and a DNA beta-lyase to excise 8-oxoguanine (8oxoG) from dsDNA, creating an apurinic/apyrimidinic (AP) site, and to nick the DNA sugar-phosphate backbone 5' to the AP site, creating a single strand break (SSB) (Aburatani et al. 1997, Rosenquist et al. 1997, Roldan-Arjona et al. 1997, Radicella et al. 1997, Bjoras et al. 1997, Bruner et al. 2000).
Where:
  OGG1:(8oxoG:Cyt)-dsDNA = complex of (8oxoG:Cyt)-dsDNA, OGG1
  OGG1:AP-dsDNA = complex of AP-dsDNA, OGG1
  OGUA = 8-oxoguanine
References, PMID: 9223305, 9207108, 10706276, 9187114, 9321410, 9223306
Follows, from another pathway: OGG1 glycosylase mediated recognition and binding of an 8-oxoguanine opposite to a cytosine
Leads on, in another pathway, to: NEIL1,NEIL2 displace OGG1 from AP-dsDNA; Displacement of OGG1 glycosylase by APEX1 at the AP site

(2) NEIL3 cleaves spiroiminodihydantoin
Inputs: NEIL3:Sp-DNA
Outputs: Sp + NEIL3:AP-DNA
Takes place in: nucleoplasm
Catalysed by: NEIL3:Sp-DNA, DNA N-glycosylase activity (active unit: NEIL3) (EC 3.2.2)
NEIL3 cleaves oxidatively damaged guanine in the form of spiroiminodihydantoin (Sp) with a preference for single-strand DNA (ssDNA) over double-strand DNA (dsDNA), producing an abasic (AP) site (Krokeide et al. 2013). The preference of NEIL3 for ssDNA was structurally explained using mouse Neil3 (Liu et al. 2013).
Where:
  NEIL3:Sp-DNA = complex of Sp-DNA, NEIL3
  Sp-DNA = any of Sp-dsDNA, Sp-ssDNA
  Sp = spiroiminodihydantoin
  NEIL3:AP-DNA = complex of NEIL3, AP-DNA
  AP-DNA = any of AP-dsDNA, AP-ssDNA
References, PMID: 23313161, 23755964
Follows, from another pathway: NEIL3 recognizes and binds to spiroiminodihydantoin

(3) NEIL3 cleaves 5-guanidinohydantoin
Inputs: NEIL3:Gh-DNA
Outputs: Gh + NEIL3:AP-DNA
Takes place in: nucleoplasm
Catalysed by: NEIL3:Gh-DNA, DNA N-glycosylase activity (active unit: NEIL3) (EC 3.2.2)
NEIL3 cleaves oxidatively damaged guanin in the form of 5-guanidinohydantoin with a preference for single-strand DNA (ssDNA) over double-strand DNA (dsDNA), producing and abasic site (AP site) (Liu et al. 2010, Krokeide et al. 2013).
Where:
  NEIL3:Gh-DNA = complex of NEIL3, Gh-DNA
  Gh-DNA = any of Gh-dsDNA, Gh-ssDNA
  Gh = 5-guanidinohydantoin
References, PMID: 23755964, 20185759
Follows, from another pathway: NEIL3 recognizes and binds to 5-guanidinohydantoin

(4) NEIL3 cleaves spiroiminodihydantoin from damaged telomeric DNA
Inputs: NEIL3:Sp-Telomeric DNA:Shelterin
Outputs: Sp + NEIL3:AP-Telomeric DNA:Shelterin
Takes place in: nucleoplasm
Catalysed by: NEIL3:Sp-Telomeric DNA:Shelterin, DNA N-glycosylase activity (active unit: NEIL3) (EC 3.2.2)
NEIL3 cleaves oxidatively damaged guanine in the form of spiroiminodihydantoin (Sp) form telomeric DNA, leaving an abasic (AP) site (Zhou et al. 2013).
Where:
  NEIL3:Sp-Telomeric DNA:Shelterin = complex of NEIL3, Sp-Telomeric DNA:Shelterin
  Sp-Telomeric DNA:Shelterin = complex of Shelterin complex, POT1, Sp-Telomeric DNA, Nucleosome (H3.1t)
  Shelterin complex = complex of TINF2, ACD, TERF1 homodimer, POT1, 2 TERF2IP, TERF2 homodimer
  TERF1 homodimer = complex of 2 TERF1
  TERF2 homodimer = complex of 2 TERF2
  Sp-Telomeric DNA = complex of Sp-Telomeric G-strand, ligated C-strand Okazaki fragment
  Nucleosome (H3.1t) = complex of 2 HIST1H4 (H4C1), 2 Histone H2B, 2 HIST3H3 (H3-4), 2 Histone H2A
  Histone H2B = any of HIST1H2BK, HIST3H2BB, HIST1H2BA (H2BC1), HIST1H2BC (H2BC4), HIST1H2BD (H2BC5), HIST1H2BL, HIST1H2BN, HIST1H2BM, HIST1H2BB (H2BC3), HIST1H2BH (H2BC9), HIST1H2BO, HIST2H2BE, HIST1H2BJ, H2BFS (H2BC12L)
  Histone H2A = any of Histone H2A-Bbd (H2AB1), HIST1H2AB (H2AC4), HIST1H2AJ, HIST1H2AD (H2AC7), HIST1H2AC (H2AC6), HIST2H2AA3, HIST2H2AC, H2AFJ (H2AJ), H2AFV (H2AZ2), H2AFX (H2AX)
  NEIL3:AP-Telomeric DNA:Shelterin = complex of AP-Telomeric DNA:Shelterin, NEIL3
  AP-Telomeric DNA:Shelterin = complex of Shelterin complex, AP-Telomeric DNA, POT1, Nucleosome (H3.1t)
  AP-Telomeric DNA = complex of ligated C-strand Okazaki fragment, AP-Telomeric G-strand
Follows, from another pathway: NEIL3 recognizes and binds to spiroiminodihydantoin in telomeric DNA

(5) Cleavage of ethenoadenine by MPG glycosylase
Inputs: MPG:EtAD-dsDNA
Outputs: MPG:AP-dsDNA + EtAD
Takes place in: nucleoplasm
Catalysed by: MPG:EtAD-dsDNA, DNA N-glycosylase activity (active unit: MPG) (EC 3.2.2)
MPG, a 3-methyladenine DNA glycosylase, cleaves the alkylated DNA base 1,N6-ethenoadenine (Dosanjh et al. 1994, Saparbaev et al. 1995).
Where:
  MPG:EtAD-dsDNA = complex of MPG, EtAD-dsDNA
  MPG:AP-dsDNA = complex of MPG, AP-dsDNA
  EtAD = 1H-imidazo[2,1-i]purine
References, PMID: 8110764, 7479006
Follows, from another pathway: MPG glycosylase mediated recognition and binding of ethenoadenine
Leads on, in another pathway, to: Displacement of MPG glycosylase by APEX1 at the AP site

(6) Cleavage of 3-methyladenine by MPG glycosylase
Inputs: MPG:3meA-dsDNA
Outputs: MPG:AP-dsDNA + MADE
Takes place in: nucleoplasm
Catalysed by: MPG:3meA-dsDNA, DNA N-glycosylase activity (active unit: MPG) (EC 3.2.2)
MPG, a 3-methyladenine DNA glycosylase, removes the alkylated DNA base 3-methyladenine (Samson et al. 1991, Vickers et al. 1993, O'Connor 1993). MPG slides along DNA and scans for alkylated bases by inducing cooperative distortions of the double helix that expose nucleotides to the active site of the enzyme (Lau et al. 1998). MPG interacts with both alkylated and unmodified nucleotides and, at a low rate, cleaves unmodified bases (Berdal et al. 1998).
Where:
  MPG:3meA-dsDNA = complex of MPG, 3meA-dsDNA
  MADE = 3-methyladenine
References, PMID: 1924375, 9430628, 9790531, 8284199, 8475094
Follows, from another pathway: MPG glycosylase mediated recognition and binding of 3-methyladenine
Leads on, in another pathway, to: Displacement of MPG glycosylase by APEX1 at the AP site

(7) Cleavage of hypoxanthine by MPG glycosylase
Inputs: MPG:Hyp-dsDNA
Outputs: Hyp + MPG:AP-dsDNA
Takes place in: nucleoplasm
Catalysed by: MPG:Hyp-dsDNA, DNA N-glycosylase activity (active unit: MPG) (EC 3.2.2)
MPG, 3-methyladenine DNA glycosylase, cleaves the alkylated DNA base hypoxanthine (Saparbaev and Laval 1994).
Where:
  MPG:Hyp-dsDNA = complex of MPG, Hyp-dsDNA
  Hyp = hypoxanthine
References, PMID: 8016081
Follows, from another pathway: MPG glycosylase mediated recognition and binding of hypoxanthine
Leads on, in another pathway, to: Displacement of MPG glycosylase by APEX1 at the AP site

(8) Cleavage of adenine mispaired with 8-oxoguanine by MUTYH
Inputs: MUTYH:(8oxoG:Ade)-dsDNA
Outputs: Ade + MUTYH:AP-dsDNA
Takes place in: nucleoplasm
Catalysed by: MUTYH:(8oxoG:Ade)-dsDNA, DNA N-glycosylase activity (active unit: MUTYH-3) (EC 3.2.2)
MUTYH (MYH) functions as an adenine DNA glycosylase and removes adenines and 2-hydroxyadenines on the newly synthesized DNA strand mispaired with guanines or 8-oxoguanines on the template strand (Ohtsubo et al. 2000, Boldogh et al. 2001). Under physiological conditions, the preferred substrate for both MUTYH isoforms, MUTYH-3 (alpha-3) and MUTYH-6 (gamma-3) is adenine mispaired with 8-oxoguanine (OGUA:Ade) (Shinmura et al. 2000).
Where:
  MUTYH:(8oxoG:Ade)-dsDNA = complex of MYH, (8oxoG:Ade)-dsDNA
  MYH = any of MUTYH-3, MUTYH-6
  Ade = adenine
  MUTYH:AP-dsDNA = complex of AP-dsDNA, MYH
References, PMID: 11121482, 11433026, 10684930
Follows, from another pathway: MUTYH mediated recognition and binding of an adenine opposite to an 8-oxoguanine
Leads on, in another pathway, to: Displacement of MUTYH glycosylase by APEX1 at the AP site

(9) NEIL3 cleaves 5-guanidinohydantoin (Gh) from damaged telomeric DNA
Inputs: NEIL3:Gh-Telomeric DNA:Shelterin
Outputs: Gh + NEIL3:AP-Telomeric DNA:Shelterin
Takes place in: nucleoplasm
Catalysed by: NEIL3:Gh-Telomeric DNA:Shelterin, DNA N-glycosylase activity (active unit: NEIL3) (EC 3.2.2)
NEIL3 cleaves oxidatively damaged guanine, in the form of 5-guanidinohydantoin (Gh), from telomeric DNA, creating and abasic (AP) site. NEIL3 expression is highest in late S phase, overlapping with telomeric DNA synthesis. NEIL3 localization at telomeres increases in response to oxidative stress. NEIL3 knockdown results in telomere dysfunction, which can lead to metaphase arrest or increased DNA bridging during anaphase. NEIL3 interacts with enzymes involved in PCNA-dependent long patch base excision repair (BER) of AP sites, but the exact mechanism of NEIL3-mediated long patch BER of damaged telomeric DNA has not been elucidated (Zhou et al. 2017).
Besides telomeres, NEIL3 is also enriched in replisomes in the S phase of the cell cycle, co-localizing with RPA in replication foci (Bjoras et al. 2017).
Expression of the NEIL3 gene in the S phase may be induced by E2F transcription factors, as the NEIL3 promoter contains E2F binding elements (Neurauter et al. 2012).
Where:
  NEIL3:Gh-Telomeric DNA:Shelterin = complex of Gh-Telomeric DNA:Shelterin, NEIL3
  Gh-Telomeric DNA:Shelterin = complex of Shelterin complex, Gh-Telomeric DNA, POT1, Nucleosome (H3.1t)
  Gh-Telomeric DNA = complex of Gh-Telomeric G-strand, ligated C-strand Okazaki fragment
References, PMID: 28575236, 28854357, 22365498
Follows, from another pathway: NEIL3 recognizes and binds to 5-guanidinohydantoin (Gh) in telomeric DNA

Members (36): ACD, H2AB1, H2AC14, H2AC18, H2AC20, H2AC4, H2AC6, H2AC7, H2AJ, H2AX, H2AZ2, H2BC1, H2BC11, H2BC12, H2BC12L, H2BC13, H2BC14, H2BC15, H2BC17, H2BC21, H2BC26, H2BC3, H2BC4, H2BC5, H2BC9, H3-4, H4C1, MPG, MUTYH, NEIL3, OGG1, POT1, TERF1, TERF2, TERF2IP, TINF2

Pathway: Cleavage of the damaged purine
Reactome R-HSA-110331; GO: depurination (GO:0045007)

Part of: Depurination

Damaged purines are cleaved from the sugar-phosphate backbone by purine-specific glycosylases (Saparbaev and Laval 1994, Lindahl and Wood 1999).
References, PMID: 10583946, 8016081